Hexachlorophene
Mus musculus, Comparative Toxicogenomics Database, MeSH D006582

Hexachlorophene results in decreased expression of mRNA:
- Chrna4, Chrnb2, Grin2d, Grm1, Pax6, Sox2 (PMID 25943520)
- Dlg4, Gabbr1, Homer1, Stx4a (PMID 29301063)

Hexachlorophene results in increased methylation of promoter:
- Dlx4, Dmrt1, Plcb4 (PMID 29301063)

Hexachlorophene results in decreased expression of protein:
- Eomes, Pax6, Sox2 (PMID 25943520)

Hexachlorophene affects the expression of mRNA:
- Gabbr2, Gabra1 (PMID 29301063)

Hexachlorophene results in increased expression of mRNA:
- Gabrb2 (PMID 29301063)

Effects on cell and tissue processes:
- Hexachlorophene results in decreased central nervous system myelin formation, in Corpus Callosum (PMID 25943520)
- Hexachlorophene results in decreased central nervous system myelin formation, in Fornix, Brain (PMID 25943520)
- Hexachlorophene results in decreased central nervous system myelin formation, in Brain, Internal Capsule (PMID 25943520)
- Hexachlorophene results in decreased central nervous system myelin formation, in Brain, Medulla Oblongata (PMID 25943520)
- Hexachlorophene results in decreased central nervous system myelin formation, in Brain, Pons (PMID 25943520)
- Hexachlorophene results in decreased central nervous system myelin formation, in CA1 Region, Hippocampal (PMID 25943520)
- Hexachlorophene inhibits the reaction [oligomycin A results in increased negative regulation of ATP biosynthetic process], in Myocytes, Cardiac, Cell Line (PMID 28942281)
- Hexachlorophene inhibits the reaction [Oxygen deficiency results in increased negative regulation of ATP biosynthetic process], in Myocytes, Cardiac, Cell Line (PMID 28942281)
- Hexachlorophene results in decreased neurogenesis, in Dentate Gyrus (PMID 29301063)
- Hexachlorophene results in decreased positive regulation of mitochondrial membrane potential, in Myocytes, Cardiac, Cell Line (PMID 28942281)
